Bispyribac
KEGG compound C10915

## Properties
- Formula: C19H18N4O8
- Exact mass: 430.1125
- Mol weight: 430.37

## Classification
- Pesticides > Pesticides > Herbicides > Benzoic acid herbicides

## Cross-references
- CAS: 125401-75-4
- PubChem: 13098
- ChEBI: 3129
- PDB-CCD: 6QL[PDBj]
- NIKKAJI: J1.058.092G
